# FKBP prolyl isomerase 4
Class: enzyme
Family: Peptidyl-prolyl cis/trans isomerases
Genes: human FKBP4; mouse Fkbp4; rat Fkbp4

Ligands:
1. SLF (inhibitor; pIC50 5.0; human; PMID 22455398)
2. compound 19b [PMID: 37058391] (inhibitor, inhibition; pKi 6.1; human; PMID 37058391)